KHDRBS3: innate immunity interactions
Curated in InnateDB. Organism: Homo sapiens.

BMI1 physically associates with KHDRBS3 (physical association). coimmunoprecipitation, epithelial cell, prostate gland, PMID 24457600